A KEGG ortholog group

Pathways
* ABC transporters (map02010)

Functional classification
* KEGG Orthology (KO) > Brite Hierarchies > Protein families: signaling and cellular processes > Transporters
* Transporters > ABC transporters, prokaryotic type > Phosphate and amino acid transporters > General L-amino acid transporter

This ortholog is general L-amino acid transport system permease protein.
KEGG ortholog K09971
Symbol: aapM, bztC

Genes in model organisms
* Escherichia coli K-12 MG1655: yhdY

Cross-references
* COG: COG0765
* TC: 3.A.1.3.7 3.A.1.3.8 3.A.1.3.18 3.A.1.3.26

References
* Walshaw DL et al. Distribution of a sub-class of bacterial ABC polar amino acid transporter and identification of an N-terminal region involved in solute specificity. FEBS Lett 414:397-401 (1997) PMID:9315727
* Zheng S and Haselkorn R. A glutamate/glutamine/aspartate/asparagine transport operon in Rhodobacter capsulatus. Mol Microbiol 20:1001-11 (1996) PMID:8809753
* Walshaw DL and Poole PS. The general L-amino acid permease of Rhizobium leguminosarum is an ABC uptake system that also influences efflux of solutes. Mol Microbiol 21:1239-52 (1996) PMID:8898392
